SEED subsystem: D-Alanyl Lipoteichoic Acid Biosynthesis

Gram-positive organisms contain a cell wall that is rife with various constituents, one of the most important of these being D-alanyl-lipoteichoic acid; although not present in all gram-positive bacteria those that lack this polymer have similar replacements. LTA can be broken into three groups: Group I LTA’s (Enterococcus faecalis and Lactobacillus rhamnosus) consist of poly (Gro-P) attached to a glycolipid, Group II LTA’s have a –GalGal-Gro-P repeating unit (Lactococcus garvieae), and Group III’s LTA’s have a Gal-Gro-P repeating unit (Clostridium innocuum). Gro-P tends to have alanyl esters attached to it, which are unyielding D in configuration.

Four proteins are required for the synthesis of D-alanyl-lipoteichoic acid, all of which come form the dlt operon. The four major genes under this operon are: DltA, DltB, DltC, and DltD. Two of these are the 56-kDa D-alanine:D-alanyl carrier protein ligase (AMP forming) (Dcl) and the 8.8-kDa D-alanyl carrier protein (Dcp). First Dcp (DltC) joins with LTA and helps in carrying LTA across a putative channel provided by DltB. After LTA has tranversed the membrane DltD allowed for docking by Dcp and Dcl (DltA) and D-alanylation results.Thus, incorporation of D-alanine is accomplished in the two-step reaction sequence:

a) ATP + D-alanine + Dcp ---> AMP + PPi + D-alanyl-Dcp

b) b) D-alanyl-Dcp + membrane-associated LTA <==> membrane- associated D-alanyl-LTA + Dcp

*****Variant Codes******

1- Full set as in B. subtilis
2- missing Dcp as in Staphylococcus aureus subsp. aureus NCTC 8325

Notes copied from Subsystem: D-alanyl_lipoteichoic_acid

*****OVERVIEW:**********

In terms of the organization of the dlt operon itself, it is shown that both dltA/dltB and dltC/dltD overlap by approximately 1 to 4 bases pairs. In addition, it has been shown that several unique traits exist for this operon depending upon the species observed. Streptococcus agalactiae, for instance, has two regulatory genes dltR, which belongs to the OmpR family of regulatory proteins, and dltS, which is a putative histidine kinase the may sense environmental signals (2). Furthermore, it has been shown that Bacillus subtilis contains a dltE gene that encodes an oxidoreductase; this gene does not appear to be involved in D-alanylation of the lipoteichoic acid (3).
The purposes of D-alanyl lipteichoic acid are multifold. First, LTA aids in the regulation of the hydrolysis actions of autolysins. In addition, it is responsible for keeping cation homeostatis and in the uptake of metal cations needed for cellular function. Finally, LTA’s are needed to in order to “define the electromechanical properties of the cell well.”

******OBSERVATIONS:*******

From the data obtained through SEED it quickly became evident that the functional roles required for the production of D-alanyl lipoteichoic acid occur in a wide varity of organisms. Whats more is that not only are all functional roles observed in most instances but the functional roles are highly clustered. This is a good indication that the functional roles are legitimate with regard to the model organism (Bacillus subtilis) versus the other organisms found to contain this subsystem. One aspect of this comparison indicates that a few organisms lack Dcp which is the carrier protein responsible for aiding the transport of the lipteichoic acid across the channel. This is most likely the least crucial of the functional groups and so it is understandable that if any role was absent, that it would be this one.

It appears that the members of Bacillaceae, although closely related to Bacillus, lack the functional roles that are needed for D-alanylation of the lipoteichoic acid. Perhaps another similar mechanism is implemented, although this is merely conjecture and is neither supported nor refuted by existing evidence extrapolated through SEED. More unusual, Bacillus halodurans also appears to be missing these functional roles, which was highly unexpected considering the prevelance of the roles across many different Baccilli. Most Clostridium strains appear to lack this system; the exception to this rule is Clostridium difficile, which contains all four functional roles in a completely clustered fashion.


========References ===========================

1a. Kovács M, Halfmann A, Fedtke I, Heintz M, Peschel A, Vollmer W, Hakenbeck R, Brückner R. A functional dlt operon, encoding proteins required for incorporation of d-alanine in teichoic acids in gram-positive bacteria, confers resistance to cationic antimicrobial peptides in Streptococcus pneumoniae. J Bacteriol. 2006 Aug;188(16):5797-805. PMID: 16885447

1. Francis C. Neuhaus and James Baddiley (2003). “A Continuum of Anionic Charge: Structures and Functions of D-Alanyl-Teichoic acids in Gram Positive Bacteria.” Microbiology and Molecular Biology Reviews. p. 686-723. PMID: 14665680

2. Poyart, C., M.-C. Lamy, C. Boumaila, F. Fiedler, and P. Trieu-Cuot. 2001. Regulation of D-alanyl lipoteichoic acid biosynthesis in Streptococcus agalactiae involves a novel two-component regulatory system. J. Bacteriol. 183:6324-6334.

3. Glaser, P., F. Kunst, M. Arnaud, M.-P Courdart, W. Gonzales, M.-F. Hullo, M. Ionescu, B. Lubochinsky, L. Marcelino, I. Mozer, E. Presecan, M. Santana, E. Schneider, J. Schweizer, A. Vertes, G. Rapoport, and A. Danchin. 1993. Bacillus subtilis genome project: cloning and sequencing the 97 kb region from 325 degrees to 333 degrees. Mol. Microbiol. 10:371-384.

Literature:
A functional dlt operon, encoding proteins required for incorporation of d-alanine in teichoic acids in gram-positive bacteria, confers resistance to cationic antimicrobial peptides in Streptococcus pneumoniae. Kovács M Journal of bacteriology 2006 Aug, PMID 16885447
A continuum of anionic charge: structures and functions of D-alanyl-teichoic acids in gram-positive bacteria. Neuhaus FC Microbiology and molecular biology reviews : MMBR 2003 Dec, PMID 14665680